SplA regulon
Bacillus subtilis 168, DBTBS 4.1

TRAP-like protein

Regulator gene: TRAP-like transcriptional negative regulator of spore photoproduct lyase
Positions: relative to the transcription start

Repressed targets (2):
Operon splAB
  - splA, TRAP-like transcriptional negative regulator of spore photoproduct lyase: SigG promoter, Pedraza-Reyes M, et al. (1997): DB RG; Fajardo-Cavazos P & Nicholson WL (2000): DB RG DP OV
  - splB, spore photoproduct (thymine dimer) lyase
